Pathway figure: [LM18]A cerebral capillary enclosed in astrocyte end-feet
Paper: Image-guided drug delivery to the brain using nanotechnology. Hong Ding, et al. Drug Discov Today. ;18(0):1074-1080. PMC4186772, F1

Caption: [LM18]A cerebral capillary enclosed in astrocyte end-feet. Characteristics of the blood-brain barrier (BBB) are indicated: (a) tight junctions (TJs) that seal the pathway between the capillary (endothelial) cells; (b) the lipid nature of the cell membranes of the capillary wall makes it a barrier to water-soluble molecules; (c–e) represent some of the carriers and ion channels in the BBB; (f) the ‘enzymatic barrier’ that removes molecules from the blood; (g) the efflux pumps that extrude fat-soluble molecules that have crossed into the cells.
